GLS+SLC17A6
Organism: Homo sapiens

Receptors in cell-cell communication lists:
GRIA1 (Glutamate receptor 1): listed by OmniPath ligrecextra; PMID 24155668, 14612154
GRIA2 (Glutamate receptor 2): listed by OmniPath ligrecextra; PMID 24155668, 14612154
GRIA3 (Glutamate receptor 3): listed by OmniPath ligrecextra; PMID 24155668, 14612154
GRIA4 (Glutamate receptor 4): listed by OmniPath ligrecextra; PMID 24155668, 14612154
GRIK1 (Glutamate receptor ionotropic, kainate 1): listed by OmniPath ligrecextra; PMID 24155668, 14612154
GRIK1+GRIK4: listed by OmniPath ligrecextra; PMID 31776169, 32594024, 24155668
GRIK1+GRIK5: listed by OmniPath ligrecextra; PMID 31776169, 32594024, 24155668
GRIK2 (Glutamate receptor ionotropic, kainate 2): listed by OmniPath ligrecextra; PMID 24155668, 14612154
GRIK2+GRIK4: listed by OmniPath ligrecextra; PMID 31776169, 32594024, 24155668
GRIK2+GRIK5: listed by OmniPath ligrecextra; PMID 31776169, 32594024, 24155668
GRIK3 (Glutamate receptor ionotropic, kainate 3): listed by OmniPath ligrecextra; PMID 24155668, 14612154
GRIK3+GRIK4: listed by OmniPath ligrecextra; PMID 31776169, 32594024, 24155668
GRIK3+GRIK5: listed by OmniPath ligrecextra; PMID 31776169, 32594024, 24155668
GRIN1+GRIN2A: listed by OmniPath ligrecextra; PMID 31776169, 32594024, 24155668
GRIN1+GRIN2B: listed by OmniPath ligrecextra; PMID 31776169, 32594024, 24155668
GRIN1+GRIN2C: listed by OmniPath ligrecextra; PMID 31776169, 32594024, 24155668
GRIN1+GRIN2D: listed by OmniPath ligrecextra; PMID 31776169, 32594024, 24155668
GRM1 (Metabotropic glutamate receptor 1): listed by OmniPath ligrecextra; PMID 24155668, 14612154
GRM2 (Metabotropic glutamate receptor 2): listed by OmniPath ligrecextra; PMID 24155668, 14612154
GRM3 (Metabotropic glutamate receptor 3): listed by OmniPath ligrecextra; PMID 24155668, 14612154
GRM4 (Metabotropic glutamate receptor 4): listed by OmniPath ligrecextra; PMID 24155668, 14612154
GRM5 (Metabotropic glutamate receptor 5): listed by OmniPath ligrecextra; PMID 24155668, 14612154
GRM6 (Metabotropic glutamate receptor 6): listed by OmniPath ligrecextra; PMID 24155668, 14612154
GRM7 (Metabotropic glutamate receptor 7): listed by OmniPath ligrecextra; PMID 24155668, 14612154
GRM8 (Metabotropic glutamate receptor 8): listed by OmniPath ligrecextra; PMID 24155668, 14612154